PLCG1
Organism: Homo sapiens
Modification: phosphorylation
Protein name: 1-phosphatidylinositol 4,5-bisphosphate phosphodiesterase gamma-1

Substrates and sites (the sources may list a subunit or partner of the modifying enzyme):
- CDKN1A: Ser146 [SIGNOR; PMID 31575057]